Pathway figure: A, Multifactorial etiology of adhesion formation
Paper: Combined intraoperative administration of a histone deacetylase inhibitor and a neurokinin-1 receptor antagonist synergistically reduces intra-abdominal adhesion formation in a rat model. Michael R. Cassidy, et al. Surgery. ;157(3):581-589. PMC5531453, F5
Text mining of the figure suggests these Homo sapiens genes: PLG, TF, HIF1A

Caption: A, Multifactorial etiology of adhesion formation. (1) Surgical injury to peritoneum induces (2) an acute inflammatory response that activates mesothelial and (3) capillary endothelial cells. The subsequent release of proinflammatory cytokines activates platelets that (4) aggregate and adhere to the endothelium triggering the formation of a fibrin thrombus. Hypoxia resulting from interrupted blood flow and inflammation induces the upregulation of the transcription factor (5) hypoxia inducible factor (HIF)-1α, which causes activated mesothelial cells to secrete plasminogen activator inhibitor-1 (PAI-1) and (6) vascular endothelial growth factor (VEGF), 2 key players in the adhesion formation pathway. (7) PAI-1 inhibits tissue plasminogen activator (tPA), preventing the dissolution of the fibrinous exudate by plasmin and (8) VEGF disrupts the mesothelial and endothelial cell junctions facilitating the extravasations of the fibrinous exudate from the vasculature into the peritoneum. (9) We also showed that peritoneal levels of tissue factor (TF) are rapidly upregulated after surgery facilitating the maturation of the fibrin matrix and (10) permanent adhesion formation. B, Synergistic actions of a NK-1RA and VPA on different pathways of adhesion formation reduces adhesion formation more effectively than either alone. (1) An NK-1RA reduced peritoneal adhesion tissue inflammation, (2) HIF-1α, and (3) PAI-1 levels, and (4) increased tPA levels effectively (5) increasing total peritoneal fibrinolytic activity. VPA reduced peritoneal adhesion tissue levels of (6) VEGF, (7) fibrinogen, and (8) TF. The reduction of fibrin precursors and fibrin in the peritoneum in concert with the increase in peritoneal fibrinolysis facilitate the breakdown of the (9) fibrinous exudate, thus reducing adhesion formation.
